superpathway of allantoin degradation in yeast

Source: MetaCyc pathway diagram

Processes:
1. (S)-(+)-allantoin + H2O => H+ + allantoate
   catalysed by: allantoinase; AllB (needs or is activated by Co2+, Zn2+) (inhibited by Cu2+, L-dithiothreitol); allantoinase [peroxisome]
2. H2O + allantoate => (S)-ureidoglycolate + urea
   catalysed by: allantoicase (needs or is activated by urea-1-carboxylate); allantoicase (needs or is activated by Mn2+) (inhibited by glyoxylate); PuuF (inhibited by Hg2+, (S)-ureidoglycolate, Cu2+)
3. (S)-ureidoglycolate => urea + glyoxylate
   catalysed by: ureidoglycolate urea-lyase; ureidoglycolate lyase (needs or is activated by asn, Mn2+); ureidoglycolate urea-lyase [membrane]; AllA
4. urea + CO2 + H2O + ATP => 2 H+ + phosphate + ADP + urea-1-carboxylate
   catalysed by: urea amidolyase (needs or is activated by biotin, Mg2+)
5. 3 H+ + urea-1-carboxylate + H2O => 2 ammonium + 2 CO2
   catalysed by: AtzF; urea amidolyase (needs or is activated by Mg2+)

Identifier: ALLANTOINDEG-PWY
